Schematic illustration of the regulatory mechanism underlying the role of HSP70 in TGF-Alpha-induced HCC cell migration
Heat shock protein 70 positively regulates transforming growth factor-α-induced hepatocellular carcinoma cell migration via the AKT signaling pathway. Kaido Kobayashi, et al. Heliyon. 2020 Sep;6(9):e05002. PMC7519371, Figure 8

A schematic illustration of the regulatory mechanism underlying the role of HSP70 in TGF-α-induced HCC cell migration.

Automatic matches of the figure's words to Homo sapiens gene names (unchecked): TGFA, EGFR, MAPK8, MAPK9, MAPK10, MAPK14, MAPK3, MAPK11, MAPK13, MAPK12, MAPK1, MAK, AKT2, AKT3, AKT1
